Regulator: FOXA2 (forkhead box A2)
Species: Homo sapiens
Database: CollecTRI2
Regulator class: DNA-binding transcription factor
Content: signed links from curated resources and from text mining of abstracts (ExTRI2); counts in brackets are statements of an increase or a decrease

Activated targets (168):
- PDX1: ExTRI2, TFactS, NTNU Curated, Pavlidis2021, DoRothEA_A (20 up, 3 down); PMID 11278466, 17510498, 12052878, 10652343, 21385937, 11272196, 17908556, 12145169 and 19 more
- IGF2: GEREDB; PMID 10100852
- ALB: ExTRI2, TFactS (11 up, 0 down); PMID 35257388, 18666263, 33448076, 28778497, 15959514, 31130628, 23744720, 9199315 and 4 more
- ABCA3: ExTRI2, TFactS (2 up, 0 down); PMID 17890326, 15985750
- CADM1: ExTRI2, Pavlidis2021; PMID 26093302
- CPT2: ExTRI2; PMID 35995281
- LINC00261: ExTRI2; PMID 32414223, 30796052
- PCK1: ExTRI2 (2 up, 0 down); PMID 10799560, 17909097
- HADH: ExTRI2, Pavlidis2021 (3 up, 0 down); PMID 15314688, 15631623, 29329447
- GFER: ExTRI2, TRRUST, Pavlidis2021 (3 up, 0 down); PMID 20382118, 28877220
- CITED2: ExTRI2, Pavlidis2021; PMID 26093302
- MMP7: ExTRI2, TRRUST (2 up, 0 down); PMID 22268124
- ANO2 (anoctamin 2): Pavlidis2021; PMID 25921584
- AGR2: ExTRI2, TRRUST, GEREDB (4 up, 0 down); PMID 16222343, 20048076, 25083987
- IL4 (interleukin 4): ExTRI2; PMID 20483781
- CEBPA: ExTRI2, HTRI, NTNU Curated (2 up, 0 down); PMID 19074951, 16467360, 20967225, 35257388
- LIPG: ExTRI2; PMID 27045898
- SLC25A1: NTNU Curated; PMID 17267396
- LIF (LIF interleukin 6 family cytokine): ExTRI2 (3 up, 0 down); PMID 34925444, 32900950, 28049832
- CXCR4: ExTRI2, NTNU Curated (4 up, 0 down); PMID 20043076, 35944359
- HAND1: ExTRI2; PMID 31130628
- PTF1A: ExTRI2; PMID 37796967
- HNF4A: ExTRI2, TFactS, GEREDB (5 up, 2 down); PMID 9685261, 11763995, 28648900, 11043867, 11875061, 25836733, 16980607, 35257388 and 3 more
- NKX6-1: ExTRI2; PMID 11904435
- PGF: ExTRI2; PMID 13678594
- LIPE (lipase E, hormone sensitive type): ExTRI2; PMID 12865419
- ABCC2: ExTRI2 (6 up, 0 down); PMID 35444014
- CA1: ExTRI2; PMID 9879705
- SOX17: ExTRI2 (2 up, 0 down); PMID 23213408, 23033340
- HHEX: ExTRI2, TFactS, GEREDB, Pavlidis2021, DoRothEA_A (6 up, 0 down); PMID 10767553, 29298619
- HCRT: ExTRI2 (2 up, 0 down); PMID 19956259
- SIRT1: ExTRI2 (2 up, 0 down); PMID 36576135
- SHB: ExTRI2; PMID 28168174
- IRAK1: ExTRI2; PMID 37031183
- GPX4: ExTRI2; PMID 37875418, 33458605
- ABCB1: ExTRI2, Pavlidis2021 (4 up, 0 down); PMID 25667220
- SPDEF: ExTRI2 (2 up, 0 down); PMID 20483781, 37067057
- TBX1: ExTRI2 (2 up, 0 down); PMID 12533514, 15469978, 15736167
- NEUROG2: ExTRI2, GEREDB, Pavlidis2021 (2 up, 0 down); PMID 17596284, 25804738
- HES6: ExTRI2; PMID 20609350, 21037926
- APOM: ExTRI2, GEREDB (8 up, 3 down); PMID 18381283, 22877565, 24642298, 31410126
- CCL20: ExTRI2; PMID 20483781
- PTHLH: ExTRI2; PMID 33042443
- HMGCS2: ExTRI2, GEREDB, NTNU Curated (6 up, 1 down); PMID 17267396, 24722248
- CER1: ExTRI2 (2 up, 0 down); PMID 23645235, 17389379
- IGFBP1: ExTRI2, TFactS; PMID 30142277, 7524494, 8817651
- NKX2-1: ExTRI2, TRRUST; PMID 23358112, 9389455, 15138929, 16355925
- NR1H3: ExTRI2; PMID 34246806
- MTTP: ExTRI2; PMID 23729668
- SHH: ExTRI2, GOA (14 up, 1 down); PMID 24431302, 21093585, 11763995, 23213408, 23645235, 24968361, 9226455, 29329447 and 4 more
- TTR: ExTRI2, TFactS, NTNU Curated, DoRothEA_A (11 up, 0 down); PMID 9512550, 11763995, 7925656, 19725881, 15959514, 20735474, 8931989
- TF: ExTRI2 (2 up, 0 down); PMID 28778497, 27044799
- IGF1 (insulin like growth factor 1): ExTRI2, Pavlidis2021 (4 up, 0 down); PMID 8943227, 26706220
- GIPR: ExTRI2; PMID 25057789
- ALDOB: ExTRI2; PMID 11904435
- CPA1: ExTRI2; PMID 24843545
- ARX: ExTRI2; PMID 24968361
- MUC2 (mucin 2, oligomeric mucus/gel-forming): ExTRI2, NTNU Curated, Pavlidis2021 (3 up, 0 down); PMID 18336786, 25083987
- EOMES: ExTRI2; PMID 31130628
- USF1: ExTRI2; PMID 22460558
- SFTPB (surfactant protein B): ExTRI2 (2 up, 0 down); PMID 9389455, 19096034
- UGT2B17: ExTRI2, Pavlidis2021 (4 up, 0 down); PMID 25667220
- PI3: ExTRI2, HTRI; PMID 21466784
- APOB: ExTRI2 (3 up, 0 down); PMID 11244563, 33448076
- GCKR: ExTRI2; PMID 28683826
- TGFB1: ExTRI2; PMID 36895965
- GJB1: ExTRI2; PMID 30602218
- MMP13: ExTRI2 (3 up, 0 down); PMID 35398294, 22595668
- ACAN: ExTRI2; PMID 29890089
- DLK1: ExTRI2, SIGNOR (4 up, 0 down); PMID 12865419, 31130628
- FABP1 (fatty acid binding protein 1): ExTRI2 (2 up, 0 down); PMID 12646418, 26637457
- GATA4: ExTRI2 (2 up, 0 down); PMID 20692247, 23213408
- IFNG: ExTRI2; PMID 36003391
- ACADS: ExTRI2; PMID 24478438
- KIT: ExTRI2; PMID 36332623
- SLC12A2: Pavlidis2021; PMID 25921584
- MSX1: ExTRI2, GOA, NTNU Curated (3 up, 1 down); PMID 24431302, 22696295, 35861728, 31130628
- KCNJ11: ExTRI2, GOA, Pavlidis2021 (5 up, 0 down); PMID 15314688, 15631623, 25057789, 17462994, 11875061, 15528203, 15630453
- CPE: ExTRI2; PMID 11831695
- POU3F4: ExTRI2; PMID 25057789
- CAT: ExTRI2; PMID 8216221
- MSTN: ExTRI2; PMID 24425880
- RNF152: ExTRI2; PMID 31607856
- SLC25A20: ExTRI2; PMID 21130740
- TH: ExTRI2, GEREDB, NTNU Curated (2 up, 0 down); PMID 17596284, 23637192, 19607821, 12670698
- ALOX5: ExTRI2; PMID 23822876
- KDM3A: ExTRI2; PMID 20609350, 21037926
- ELOVL2: ExTRI2; PMID 31928966
- FERD3L: ExTRI2, GOA, Pavlidis2021 (3 up, 0 down); PMID 24431302, 23254923
- CYP3A7: ExTRI2, GEREDB, NTNU Curated (2 up, 0 down); PMID 11495920
- CYP2E1 (cytochrome P450 family 2 subfamily E member 1): ExTRI2; PMID 20404016
- ALAS1: ExTRI2; PMID 15123725
- NR0B2: ExTRI2, Pavlidis2021 (2 up, 0 down); PMID 26093302, 29981427
- LMX1B: ExTRI2, GOA, GEREDB, NTNU Curated (3 up, 0 down); PMID 24431302, 19607821
- PRL: ExTRI2; PMID 20576918
- ADORA2B: Pavlidis2021; PMID 25921584
- MIRLET7G: ExTRI2 (3 up, 0 down); PMID 35514011
- HOXB3 (homeobox B3): GEREDB; PMID 16003909
- CA2: ExTRI2; PMID 9879705
- SCGB1A1: ExTRI2, TFactS, GEREDB (9 up, 2 down); PMID 11193754, 12388333, 30576223, 7755566, 11193756, 9545321, 8071346, 8216221
- EPCAM: ExTRI2, GEREDB (2 up, 0 down); PMID 18666263
- BIRC2: ExTRI2, Pavlidis2021 (5 up, 0 down); PMID 23275033
- SOX14: ExTRI2, TRRUST, GEREDB, NTNU Curated (7 up, 0 down); PMID 20074681
- NEUROG3: ExTRI2, NTNU Curated (4 up, 0 down); PMID 21786021, 23471965, 27899417, 33473118, 19487809
- F2: ExTRI2, TFactS, GEREDB; PMID 12911579
- WNT7B: ExTRI2, Pavlidis2021 (3 up, 0 down); PMID 11914369
- CYP21A2: ExTRI2; PMID 30602218
- G6PC1: ExTRI2, TFactS, DoRothEA_A (3 up, 1 down); PMID 18847435, 10799560, 24875183, 17909097
- TOB1: ExTRI2; PMID 31891232
- ISL1: ExTRI2; PMID 25057789
- TTF1: ExTRI2 (5 up, 0 down); PMID 10507421, 8668179, 23358112
- SLC25A13: ExTRI2 (2 up, 0 down); PMID 30995827
- GJA1: ExTRI2; PMID 34283317
- IL33: ExTRI2; PMID 20483781
- HK2: ExTRI2 (2 up, 0 down); PMID 12865419, 32495363, 15630453
- MT1B: ExTRI2; PMID 20189175
- WNT6: ExTRI2, NTNU Curated (4 up, 0 down); PMID 22607194, 15702249
- MIR122: ExTRI2 (2 up, 0 down); PMID 24038073, 24531873, 19617899
- HNF1A: ExTRI2, NTNU Curated (3 up, 1 down); PMID 9685261, 11763995, 11875061, 11043867, 8943227
- FOXA1 (forkhead box A1): ExTRI2 (2 up, 1 down); PMID 9685261, 25057789, 32432922
- PPARGC1A: ExTRI2; PMID 24722248
- SLC5A5 (solute carrier family 5 member 5): ExTRI2; PMID 18682709
- LMX1A: ExTRI2, GOA, GEREDB, NTNU Curated (3 up, 0 down); PMID 24431302, 19607821
- FPR1: ExTRI2; PMID 11097831
- CPT1A: ExTRI2, NTNU Curated (3 up, 1 down); PMID 17267396, 24875183
- FMO3: ExTRI2; PMID 18555208
- CDKN1A: ExTRI2, Pavlidis2021 (3 up, 0 down); PMID 26093302
- HPGD: ExTRI2, NTNU Curated (2 up, 0 down); PMID 18593902
- TAT: ExTRI2 (2 up, 0 down); PMID 18666263, 8101632
- ACADM (acyl-CoA dehydrogenase medium chain): ExTRI2 (2 up, 0 down); PMID 24478438, 35900373
- NR1H4: ExTRI2 (5 up, 0 down); PMID 10554588, 36945375, 34246806, 29981427
- WNT5A: ExTRI2; PMID 19424602
- CPS1: ExTRI2, TFactS (4 up, 0 down); PMID 28272778
- G6PC2: ExTRI2, Pavlidis2021 (2 up, 2 down); PMID 18753309, 18984742, 27653037, 23508304
- PTH1R: ExTRI2; PMID 35398294
- SLC4A4: Pavlidis2021; PMID 25921584
- DPP4: ExTRI2; PMID 30602218
- ABCC8: ExTRI2, GEREDB, Pavlidis2021 (7 up, 0 down); PMID 11875061, 15314688, 15631623, 25057789, 17462994, 29329447, 35441806, 15630453
- PHF2: ExTRI2; PMID 33718155
- SLCO1A2: ExTRI2; PMID 20576918
- EGFR: ExTRI2; PMID 35535900
- HNF1B: ExTRI2; PMID 11763995, 11043867
- ST18: Pavlidis2021; PMID 23236509
- APOA1: ExTRI2, TRRUST, TFactS, DoRothEA_A (13 up, 2 down); PMID 7961760, 21653803, 19478084, 27404023, 33448076, 23293065, 12107072, 9535920
- GCG: ExTRI2, TRRUST, TFactS, NTNU Curated (9 up, 3 down); PMID 15828872, 21824254, 8164696, 9121428, 25057789, 11875061, 11773447, 10026208 and 4 more
- FOXO1: ExTRI2, NTNU Curated (4 up, 0 down); PMID 21385937
- LEFTY1: ExTRI2; PMID 28938408
- NR5A2: ExTRI2, TRRUST, GEREDB (3 up, 0 down); PMID 11595170
- CDX1: ExTRI2; PMID 31130628
- AHSG (alpha 2-HS glycoprotein): ExTRI2, SIGNOR (4 up, 0 down); PMID 16595698
- TPO: ExTRI2, TRRUST; PMID 8602863
- GPC3: ExTRI2; PMID 33448076
- CPS1-IT1: ExTRI2; PMID 29137263
- INS: ExTRI2; PMID 15790780, 15314688
- CDH1: ExTRI2, TRRUST, GEREDB, DoRothEA_A (18 up, 0 down); PMID 20160041, 29442045, 25779673, 25940296, 31957176, 35514011, 33718155, 33843053 and 2 more
- AFP: ExTRI2, TFactS, GEREDB (7 up, 0 down); PMID 18666263, 28778497, 33448076, 31130628, 30602218, 23744720
- GATA3: ExTRI2; PMID 38141134
- KRT18: ExTRI2 (2 up, 0 down); PMID 23744720, 30602218
- ABHD5: ExTRI2; PMID 24722248
- LPL: ExTRI2 (6 up, 0 down); PMID 28126606, 28576574
- CYP2B6: ExTRI2 (2 up, 0 down); PMID 26930610
- SOX9: ExTRI2, GEREDB (2 up, 1 down); PMID 17563382, 20609350, 33288882, 21037926
- IL13: ExTRI2; PMID 20483781
- FBXL7: ExTRI2; PMID 34726796
- RRAGA: ExTRI2; PMID 31607856
- BAX: ExTRI2, Pavlidis2021 (3 up, 0 down); PMID 26093302, 37089159
- CYP2C18: ExTRI2; PMID 11562369
- PITX2: ExTRI2; PMID 31130628

Repressed targets (70):
- ABCA1 (ATP binding cassette subfamily A member 1): ExTRI2, TRRUST (0 up, 5 down); PMID 24807696, 36251137
- AIRE (autoimmune regulator): ExTRI2; PMID 30061015
- ALOX15 (arachidonate 15-lipoxygenase): ExTRI2; PMID 23822876
- AQP3 (aquaporin 3 (Gill blood group)): ExTRI2, GEREDB, NTNU Curated (1 up, 1 down); PMID 17471492
- AQP9 (aquaporin 9): ExTRI2, NTNU Curated (2 up, 1 down); PMID 21867676, 31763031
- ASCL1 (achaete-scute family bHLH transcription factor 1): ExTRI2 (0 up, 2 down); PMID 23060003
- CCL2 (C-C motif chemokine ligand 2): ExTRI2 (0 up, 3 down); PMID 25586482
- CCNA1 (cyclin A1): ExTRI2; PMID 34509612
- CCND1 (cyclin D1): ExTRI2; PMID 27983925
- CD320 (CD320 molecule): ExTRI2, NTNU Curated; PMID 20627121
- CDH2 (cadherin 2): ExTRI2; PMID 35514011
- CFTR (CF transmembrane conductance regulator): ExTRI2, TRRUST, DoRothEA_A (2 up, 2 down); PMID 24440874, 9199315
- CREB1 (cAMP responsive element binding protein 1): ExTRI2; PMID 31689237
- CTNNB1 (catenin beta 1): ExTRI2; PMID 27983925
- CYP2A13 (cytochrome P450 family 2 subfamily A member 13): ExTRI2, Pavlidis2021 (4 up, 1 down); PMID 25667220, 15539409
- DIO1 (iodothyronine deiodinase 1): NTNU Curated (0 up, 2 down); PMID 22067325
- DKK1 (dickkopf Wnt signaling pathway inhibitor 1): ExTRI2; PMID 17389379
- DORIP1 (dopamine receptor interacting protein 1): ExTRI2; PMID 35514011
- ESR2 (estrogen receptor 2): ExTRI2; PMID 36889571
- FOXF1 (forkhead box F1): ExTRI2, GEREDB (0 up, 2 down); PMID 16144835
- FOXM1 (forkhead box M1): ExTRI2 (1 up, 2 down); PMID 30814128, 9512550
- FTO (FTO alpha-ketoglutarate dependent dioxygenase): ExTRI2, NTNU Curated, Pavlidis2021 (0 up, 15 down); PMID 23236435, 34378866, 32655129, 37532089
- GCK (glucokinase): ExTRI2, GOA, GEREDB (1 up, 3 down); PMID 11875061, 11904435
- GFPT1 (glutamine--fructose-6-phosphate transaminase 1): ExTRI2 (2 up, 1 down); PMID 34291417
- GLI2 (GLI family zinc finger 2): ExTRI2, Pavlidis2021 (1 up, 1 down); PMID 21093585, 29329447
- GPT (glutamic--pyruvic transaminase): ExTRI2; PMID 38084145
- GREM2 (gremlin 2, DAN family BMP antagonist): ExTRI2 (1 up, 2 down); PMID 34349344
- HELT (helt bHLH transcription factor): ExTRI2, GEREDB, NTNU Curated (0 up, 3 down); PMID 19607821
- IAPP (islet amyloid polypeptide): ExTRI2, GEREDB, NTNU Curated (3 up, 2 down); PMID 11875061, 15566941, 24627476, 30012886, 33650632
- IGF2BP1 (insulin like growth factor 2 mRNA binding protein 1): ExTRI2 (1 up, 2 down); PMID 36889571
- IL6 (interleukin 6): ExTRI2, NTNU Curated (1 up, 3 down); PMID 19436110, 36505412, 25450715
- ITGA2 (integrin subunit alpha 2): ExTRI2; PMID 29890089
- LATS2 (large tumor suppressor kinase 2): ExTRI2; PMID 34349344
- LCN8 (lipocalin 8): NTNU Curated; PMID 16740652
- MAFA (MAF bZIP transcription factor A): ExTRI2 (1 up, 1 down); PMID 16847327, 23775071
- MALAT1 (metastasis associated lung adenocarcinoma transcript 1): ExTRI2; PMID 35546353
- MAP1B (microtubule associated protein 1B): ExTRI2, NTNU Curated, Pavlidis2021 (2 up, 1 down); PMID 12642491
- MMP9 (matrix metallopeptidase 9): ExTRI2 (0 up, 2 down); PMID 25142974
- MTOR (mechanistic target of rapamycin kinase): ExTRI2; PMID 24327960
- MUC5AC (mucin 5AC, oligomeric mucus/gel-forming): ExTRI2 (4 up, 6 down); PMID 37067057, 25749777, 34822557, 19077699, 29680833, 19520914, 25287927, 36738214
- MUC5B (mucin 5B, oligomeric mucus/gel-forming): ExTRI2, NTNU Curated, Pavlidis2021 (2 up, 1 down); PMID 23915402, 28272906, 22103442
- MYC (MYC proto-oncogene, bHLH transcription factor): ExTRI2; PMID 27983925
- MYCN (MYCN proto-oncogene, bHLH transcription factor): ExTRI2; PMID 37423592
- NANOG (Nanog homeobox): ExTRI2; PMID 23645235
- NKX2-2 (NK2 homeobox 2): ExTRI2, GEREDB, NTNU Curated (2 up, 4 down); PMID 19607821, 25057789, 21093585, 29329447
- NOTCH1 (notch receptor 1): ExTRI2; PMID 22196886
- NUMB (NUMB endocytic adaptor protein): ExTRI2; PMID 22196886
- ONECUT1 (one cut homeobox 1): ExTRI2 (1 up, 3 down); PMID 16522789, 20967225, 28778497, 12509444
- PAX6 (paired box 6): TRRUST; PMID 22911885
- PCK2 (phosphoenolpyruvate carboxykinase 2, mitochondrial): ExTRI2 (0 up, 2 down); PMID 19769745
- PCP4 (Purkinje cell protein 4): ExTRI2; PMID 36644009
- PHOX2B (paired like homeobox 2B): ExTRI2; PMID 35801179
- PKM (pyruvate kinase M1/2): ExTRI2 (0 up, 3 down); PMID 36946190
- PLAUR (plasminogen activator, urokinase receptor): ExTRI2; PMID 27151939
- PROC (protein C, inactivator of coagulation factors Va and VIIIa): ExTRI2 (1 up, 1 down); PMID 16522789, 21392254
- RIPK3 (receptor interacting serine/threonine kinase 3): ExTRI2; PMID 34588633
- SERPINB5 (serpin family B member 5): ExTRI2 (2 up, 1 down); PMID 37665156
- SERPINC1 (serpin family C member 1): TRRUST; PMID 8910619
- SLC10A1 (solute carrier family 10 member 1): ExTRI2, GEREDB (1 up, 2 down); PMID 14701722, 20576918
- SLC17A1 (solute carrier family 17 member 1): ExTRI2; PMID 11704559
- SLC17A5 (solute carrier family 17 member 5): ExTRI2; PMID 38084145
- SLC2A2 (solute carrier family 2 member 2): ExTRI2, GOA, GEREDB (5 up, 4 down); PMID 11875061, 19433262, 12509444, 24157454, 25956617, 30597186, 16055718, 33999151
- SLCO1B1 (solute carrier organic anion transporter family member 1B1): ExTRI2, NTNU Curated (0 up, 2 down); PMID 14739090
- SLCO1B3 (solute carrier organic anion transporter family member 1B3): ExTRI2, TRRUST, SIGNOR, GEREDB, NTNU Curated (2 up, 9 down); PMID 16741617, 14739090
- SNAI2 (snail family transcriptional repressor 2): ExTRI2, NTNU Curated (0 up, 3 down); PMID 20820189
- SOX2-OT (SOX2 overlapping transcript): ExTRI2 (2 up, 1 down); PMID 36576135
- STAT5B (signal transducer and activator of transcription 5B): ExTRI2 (0 up, 2 down); PMID 11562369
- VCAN (versican): ExTRI2; PMID 29748371
- VIM (vimentin): ExTRI2 (0 up, 2 down); PMID 35514011, 29442045
- ZEB2 (zinc finger E-box binding homeobox 2): ExTRI2 (1 up, 5 down); PMID 34551777, 29535552, 25779673, 37566546

Targets with no sign in the literature, given a positive sign by the database's default rules (79):
- ADH1A (alcohol dehydrogenase 1A (class I), alpha polypeptide): ExTRI2; PMID 16153155
- AGXT (alanine--glyoxylate aminotransferase): ExTRI2; PMID 11003654
- APOH (apolipoprotein H): ExTRI2; PMID 17854747
- BIRC5 (baculoviral IAP repeat containing 5): ExTRI2; PMID 24997396
- BMP4 (bone morphogenetic protein 4): ExTRI2; PMID 16010442
- CAMK1D (calcium/calmodulin dependent protein kinase ID): ExTRI2; PMID 25211022
- CBR1 (carbonyl reductase 1): ExTRI2; PMID 18593902
- CCN1 (cellular communication network factor 1): GEREDB; PMID 15782120
- CDC123 (cell division cycle 123): ExTRI2; PMID 25211022
- CFAP126 (cilia and flagella associated protein 126): ExTRI2; PMID 22153975
- CFH (complement factor H): ExTRI2; PMID 12642491
- CHRNA7 (cholinergic receptor nicotinic alpha 7 subunit): ExTRI2; PMID 21682884
- CLDN6 (claudin 6): ExTRI2; PMID 24970044
- COL18A1 (collagen type XVIII alpha 1 chain): TRRUST; PMID 11093745
- CP (ceruloplasmin): ExTRI2; PMID 18234726
- CRH (corticotropin releasing hormone): ExTRI2; PMID 15178247
- CYP3A4 (cytochrome P450 family 3 subfamily A member 4): ExTRI2; PMID 19934400, 17925385
- CYP7A1 (cytochrome P450 family 7 subfamily A member 1): TFactS, DoRothEA_A
- DDC (dopa decarboxylase): ExTRI2, TFactS; PMID 17596284
- DUSP6 (dual specificity phosphatase 6): ExTRI2; PMID 33458605
- EN1 (engrailed homeobox 1): ExTRI2, GEREDB; PMID 17596284
- ENPP2 (ectonucleotide pyrophosphatase/phosphodiesterase 2): ExTRI2; PMID 10702660
- EP300 (EP300 lysine acetyltransferase): GEREDB; PMID 16055718
- EPHX1 (epoxide hydrolase 1): TFactS
- ERBB4 (erb-b2 receptor tyrosine kinase 4): ExTRI2; PMID 36516776
- ETV5 (ETS variant transcription factor 5): ExTRI2; PMID 33458605
- FGB (fibrinogen beta chain): TFactS
- FKBP5 (FKBP prolyl isomerase 5): ExTRI2; PMID 30510969
- FOXP1 (forkhead box P1): ExTRI2; PMID 33458605
- FTH1 (ferritin heavy chain 1): ExTRI2; PMID 33458605
- GCLC (glutamate-cysteine ligase catalytic subunit): ExTRI2; PMID 33458605
- GCLM (glutamate-cysteine ligase modifier subunit): ExTRI2; PMID 33458605
- GFRA1 (GDNF family receptor alpha 1): ExTRI2; PMID 33458605
- GKN2 (gastrokine 2): ExTRI2; PMID 17595528
- GPX1 (glutathione peroxidase 1): ExTRI2; PMID 33458605
- GSS (glutathione synthetase): ExTRI2; PMID 33458605
- HFE (homeostatic iron regulator): ExTRI2; PMID 9931446
- HNRNPA1 (heterogeneous nuclear ribonucleoprotein A1): ExTRI2; PMID 34323272
- HTR1A (5-hydroxytryptamine receptor 1A): ExTRI2; PMID 36272053
- LAMA5 (laminin subunit alpha 5): ExTRI2; PMID 21682884
- LCT (lactase): ExTRI2, TFactS; PMID 15319629
- MAFB (MAF bZIP transcription factor B): ExTRI2; PMID 25057789
- MBNL1 (muscleblind like splicing regulator 1): ExTRI2; PMID 34323272
- MLXIPL (MLX interacting protein like): ExTRI2, GEREDB, NTNU Curated; PMID 20534694
- MMD2 (monocyte to macrophage differentiation associated 2): ExTRI2; PMID 30521381
- MTNR1B (melatonin receptor 1B): ExTRI2; PMID 26551672
- MUC4 (mucin 4, cell surface associated): DoRothEA_A
- NANOS2 (nanos C2HC-type zinc finger 2): ExTRI2; PMID 33458605
- NDP (norrin cystine knot growth factor NDP): ExTRI2; PMID 15806314
- NODAL (nodal growth differentiation factor): ExTRI2; PMID 25765999
- NPR1 (natriuretic peptide receptor 1): ExTRI2; PMID 12095686
- NR1I2 (nuclear receptor subfamily 1 group I member 2): ExTRI2; PMID 17925385, 19934400
- NR4A2 (nuclear receptor subfamily 4 group A member 2): ExTRI2, GEREDB; PMID 17596284
- OTX2 (orthodenticle homeobox 2): ExTRI2; PMID 17389379
- PC (pyruvate carboxylase): ExTRI2; PMID 17408383
- PCSK2 (proprotein convertase subtilisin/kexin type 2): ExTRI2; PMID 25057789
- PKD1L1 (polycystin 1 like 1, transient receptor potential channel interacting): ExTRI2; PMID 4519122
- PODXL (podocalyxin like): ExTRI2; PMID 17408383
- PPP1R3C (protein phosphatase 1 regulatory subunit 3C): ExTRI2, TFactS; PMID 16627590
- PPP3CA (protein phosphatase 3 catalytic subunit alpha): ExTRI2; PMID 15782120
- PRKAA2 (protein kinase AMP-activated catalytic subunit alpha 2): ExTRI2; PMID 33483461
- PRP4K (pre-mRNA processing factor kinase PRP4K): ExTRI2; PMID 34323272
- PRPF40B (pre-mRNA processing factor 40B): ExTRI2; PMID 34323272
- REG3G (regenerating family member 3 gamma): ExTRI2, Pavlidis2021; PMID 16410542
- RNPC3 (RNA binding region (RNP1, RRM) containing 3): ExTRI2; PMID 34323272
- SF3B1 (splicing factor 3b subunit 1): ExTRI2; PMID 34323272
- SLC6A4 (solute carrier family 6 member 4): ExTRI2; PMID 36272053
- SLIT3 (slit guidance ligand 3): ExTRI2; PMID 16211308
- SMARCA1 (SNF2 related chromatin remodeling ATPase 1): ExTRI2; PMID 25804738
- SNRPD3 (small nuclear ribonucleoprotein D3 polypeptide): ExTRI2; PMID 34323272
- SYTL4 (synaptotagmin like 4): NTNU Curated; PMID 19082571
- TBR1 (T-box brain transcription factor 1): ExTRI2; PMID 10974533
- TCF7L2 (transcription factor 7 like 2): TRRUST; PMID 22951069
- TFF1 (trefoil factor 1): TRRUST, TFactS; PMID 10073575
- TG (thyroglobulin): ExTRI2; PMID 8602863
- TKT (transketolase): ExTRI2; PMID 33458605
- TPH2 (tryptophan hydroxylase 2): ExTRI2; PMID 36272053
- UGT1A1 (UDP glucuronosyltransferase family 1 member A1): ExTRI2; PMID 12951053
- WNT3 (Wnt family member 3): ExTRI2; PMID 23707899
